Possible Homo sapiens genes, matched automatically to the figure's text: TG, TRPC6, TRPC3

Caption: Molecular mechanism underlying cardiovascular diseases associated with the changing of intracellular Ca2+ through TRPCs. GPCRs, releasing DAG and IP3 via PIP2 with the subsequent activation of PLC, were stimulated by Ang II and PE, which were hypertrophic stimuli. DAG stimulated ROCs, including TRPC3 and TRPC6, resulting in extracellular Ca2+ influx. IP3 activated SOCE in response to depletion of intracellular Ca2+ stores by Ca2+ release in the SR/ER and subsequently activated TRPCs. The sustained TRPC-mediated Ca2+ entry directly activated the calcineurin-NFAT pathway, subsequently resulting in the activation of hypertrophic gene expression, including TRPC1, TRPC3 and TRPC6. Simultaneously, after activating, NFAT might activate TRPC gene expression through a positive feedback mechanism. TRPCs interacted with the LTCC through membrane depolarization, playing a role in regulation of cardiac pacemaking, conduction, ventricular activity, and contractility. Mechanical stretch caused arrhythmia through the activation of SACs to elevate cytosolic Ca2+ levels. Fibroblast regulated by Ca2+-permeable TRPCs might be associated with AF, and fibroblast proliferation and differentiation are a central feature in AF-promoting remodeling. TRPCs maintained adherens junction plasticity and enabled EC-barrier destabilization by suppressing SPHK1 expression to induce endothelial hyperpermeability, leading to atherosclerosis. In addition, the omission of extracellular Ca2+ with channel blockers (SKF96365, Pyr3) reduced monocyte adhesion and ATP-induced VCAM-1 and also relieved the progress of atherosclerosis. The rise of cytosolic [Ca2+]i promoted SMC proliferation. TRPC channels associated with vascular remodeling caused hyperplasia of SMCs. Moreover, TRPCs participated in blood pressure regulation due to receptor-mediated and pressure-induced changes in VSMC cytosolic Ca2+. Signaling via cGKI in vascular smooth muscle, by which endothelial NO regulated vascular tone, caused VSMC contraction. Activated TRPCs can activate downstream effectors and CREB proteins that have many physiological functions; TRPCs activated in neurons are linked to numerous stimuli, including growth factors, hormones, and neuronal activity through the Ras/MEK/ERK and CaM/CaMKIV pathways. GPCRs, G protein-coupled receptor; Ang II, Angiotensin II; PE, phenylephrine; ROCs, receptor-operated channels; SOCE, store-operated Ca2+ entry; LTCC, L-type voltage-gated calcium channel; SACs, stretch-activated ion channels; AF, atrial fibrillation; SPHK1, sphingosine kinase 1; VCAM-1, Vascular cell adhesion molecule-1; SMCs, smooth muscle cells; VSMC, vascular smooth muscle cells; cGKI, cGMP-dependent protein kinase I; CREB, cAMP/Ca2+-response element-binding.
Paper: Canonical Transient Receptor Potential Channels and Their Link with Cardio/Cerebro-Vascular Diseases. Xiong Xiao, et al. Biomol Ther (Seoul). 2017 Sep;25(5):471-481. PMC5590790, F1
Pathway figure: Molecular mechanism underlying cardiovascular diseases associated with the changing of intracellular Ca2+ through TRPCs
